Reaction: O2 + 5alpha-Cholest-7-en-3beta-ol <-> H2O2 + Cholesta-5,7-dien-3beta-ol (SABIO-RK)